4,8-dimethylnonanoyl-CoA (cpd40795) in ModelSEED biochemistry

formula C32H52N7O17P3S, charge -4; SMILES CC(C)CCCC(C)CCC(=O)SCCNC(=O)CCNC(=O)[C@H](O)C(C)(C)COP(=O)([O-])OP(=O)([O-])OC[C@H]1O[C@@H](n2cnc3c(N)ncnc32)[C@H](O)[C@@H]1OP(=O)([O-])[O-]; InChIKey YGNKJFPEXQCWDB-ANHZDMDASA-J

ChEBI 77061

Consumed in:
- H2O + 4,8-dimethylnonanoyl-CoA => CoA + H+ + 4,8-dimethylnonanoate (rxn51127)
- Carnitine + 4,8-dimethylnonanoyl-CoA <=> CoA + O-4,8-dimethylnonanoyl-(R)-carnitine (rxn51980)
- H2O + 4,8-dimethylnonanoyl-CoA => Adenosine 3-5-bisphosphate + 2 H+ + S-(4,8-dimethylnonanoyl)-4'-phosphopantetheine (rxn56336)